3-benzyl-6-(hydroxymethyl)-DKP (cpd34019) in ModelSEED biochemistry

formula C12H14N2O3, charge 0, mass 234.254; SMILES O=C1N[C@@H](Cc2ccccc2)C(=O)N[C@H]1CO; InChIKey WIJKWEYCUNYTGY-UWVGGRQHSA-N

Synonyms: 3-benzyl-6-(hydroxymethyl)-diketopiperazine; 3-benzyl-6-(hydroxymethyl)piperazine-2,5-dione; cyclo(L-Phe-L-Ser); cyclo(L-phenylalanyl-L-seryl)

MetaCyc CPD-17043

Formed in:
- 2 ATP + L-Serine + L-Phenylalanine => 2 ADP + 2 Phosphate + 2 H+ + 3-benzyl-6-(hydroxymethyl)-DKP (rxn41159)
Consumed in:
- 2 O2 + 2 Reduced flavin + 3-benzyl-6-(hydroxymethyl)-DKP <=> 2 H2O + 2 H+ + 2 Flavin + 3-benzyl-3,6-dihydroxy-6-(hydroxymethyl)-DKP (rxn47495)